Organism: Homo sapiens
Source: HGNC, mainclass

Members (2):
1. PPP3R1, PPP3R2

Category: Protein phosphatase 3 regulatory subunits